Irr regulon
Rhodospirillum rubrum ATCC 11170, RegPrecise 3

Biological process: Iron homeostasis
Effector: Heme
Regulator family: FUR
Regulator locus tag: Rru_A3788
Regulog: Irr - Rhodospirillales
Regulator type: Transcription factor
Regulation mode: repressor
Size: 3 genes in 2 operons
Method: comparative genomics reconstruction; positions are relative to the first gene's start codon

Regulated operons:
- bfd-bfr. Site: GGTTTTGAGTGGTTTTAATCT at -43 (score 4.8). Genes: bfd (Rru_A2196): bacterioferritin-associated ferredoxin; bfr (Rru_A2195): Bacterioferritin (cytochrome b1).
- ccpA. Site: TTCCTAGAGCAATTCCAATAT at -96 (score 4.3). Genes: ccpA (Rru_A1789): Cytochrome c551 peroxidase (EC 1.11.1.5).
